Pathway figure: Beyond NPM-ALK driven lymphomagenesis: alternative drivers in Anaplastic Large Cell Lymphoma
Paper: Beyond NPM-ALK driven lymphomagenesis: alternative drivers in Anaplastic Large Cell Lymphoma. Fabrizio Tabbo, et al. Curr Opin Hematol. ;20(4):374-381. PMC4121055, F1
Possible Homo sapiens genes, matched automatically to the figure's text: ALK, STAT3, NODAL, TP53, TP63, PRDM1, VV, IRF4, NOTCH1

Caption: Oncogenic drivers in ALCL cells dirout intrinsic pathways leading to a self autonomous cell growth and overcoming host confinements; ALCL cells are also capable to modulate immunoresponsiveness changing the function of regulatory and effector T-cell through alternative mechanisms including antigen-camouflaging and producing lymphokines able to suppress immune-sorveillance (i.e. TNF/FasR, PD-L1/PD-L1R). Through cytoskeleton changes and production of pro-invasive mechanisms tumor cells have the ability to migrate locally and disseminate to distant organs. Moreover, production of pro-angiogenetic factors stimulates new vessels formation providing the necessary growth support for tumor survival. Many of these phenomena largely depend on the deregulated activation of multiple signalling pathway, and among them JAK-STAT represents a master culprit modulating gene-expression transcription (positive and negative regulation).Legend: CDC42, Cell division control protein 42 homolog, HIF1α, Hypoxia-inducible factor 1 alpha; MMPs, Matrix metalloproteinases; PDGF, Platelet-derived growth factor; PD-L1, Programmed cell death 1 ligand 1; FasR, FAS recptor PIKfyve, FYVE finger-containing phosphoinositide kinase; IL, Interleukin; JAK, Janus Kinase; pSTAT3, phosphorylated Singnal transducer and activator of transcription 3; TNF, Tumor necrosis factor TWIST1, Twist related protein 1; VEGF, Vascular endothelial growth factor.
